indole-3-acetate biosynthesis I

Organisms with evidence: Zea mays, Arabidopsis thaliana
Source: PlantCyc 17.0

Reaction steps:
1. L-tryptophan + pyruvate <=> L-alanine + (indol-3-yl)pyruvate (EC 2.6.1.99; RXN-10139)
   enzyme: L-tryptophan:pyruvate aminotransferase [Arabidopsis thaliana], encoded by TAA1 (AT1G70560); evidence: PMID 18394996, 18394997. Note: The TAA1 protein is involved in the formation of indole-3-pyruvate, a precursor to indole-3-acetate (IAA), a biologically important auxin that acts as a phytohormone in many plant species [PMID 18394996, 18394997, 15749753]. In vitro assays reveal that this pyridoxal 5'-phosphate (PLP)-dependent aminotransferase can act on a number of different L-amino acids, including L-phenylalaine, L-tyrosine, L-leucine, L-alanine, L-methionine, and L-glutamine using either pyruvate or 2-oxoglutarate as a cosubstrate. However, enzymatic assays, in silico docking experiments, and mutant phenotypic analyses all suggest that L-tryptophan is the in vivo substrate for this enzyme [PMID 18394996, 18394997]. TAA1 has a Km of 0.29 mM and a Vmax of 12.9 μM/min when tested with L-tryptophan and pyruvate. It is unclear whether pyruvate or 2-oxoglutarate is the more biologically relevant cosubstrate for this enzyme. The gene encoding this protein was identified in screens for shade avoidance mutants and mutants with a weak ethylene insensitivity suggesting that the auxin synthesized through a TAA1-mediated pathway is particularly important for the responses to specific environmental and hormonal stimuli. In addition, normal developmental processes, such as embryogenesis, that require proper auxin levels, are disrupted when TAA1 and one or more of its closely related family members (i.e. TAR1 and TAR2) are knocked-out in Arabidopsis plants. This enzyme activity appears to be widely distributed in the plant kingdom, based on the ability of enzymatic extracts from 30 different species distributed among 16 families, to catalyze the formation of IPA in a transaminase reaction. Three species of algae also have this activity.
   enzyme: L-tryptophan:pyruvate aminotransferase [Zea mays], encoded by vt2 (Zm00001d008700); evidence: PMID 21335375. Note: Loss-of-function vt2 mutants have greatly reduced auxin levels (84% of normal), and evere morphological defects, namely no inflorescence branches or spikelets and semi-dwarf plants with loss of adult (but not juvenile) leaves. The sequence has been phylogenetically characterized as a co-ortholog of the Arabidopsis thaliana TAA1 protein. In Arabidopsis thaliana, loss-of-function mutants in these genes have no phenotypes unless there are mutations in multiple TAA or YUC endoding genes.
2. (indol-3-yl)pyruvate + NADPH + dioxygen + H+ => (indol-3-yl)acetate + CO2 + NADP+ + H2O (EC 1.14.13.168; RXNDQC-2)
   enzyme: tryptamine monooxygenase [Arabidopsis thaliana], encoded by YUC1 (AT4G32540)
   enzyme: tryptamine monooxygenase [Arabidopsis thaliana], encoded by YUC2 (AT4G13260); evidence: PMID 11209081, 22025724. Note: YUCCA is a flavin monooxygenase-like protein. Plants over-expressing YUCCA have a typical phenotype of indole-3-acetate (IAA) response, and have increased level of IAA, suggesting that YUCCA is involved in IAA biosynthesis. Toxic tryptophan analog feeding of activation-tagged YUCCA plants further indicated that YUCCA is involved in converting tryptophan to IAA. Previous work has found that the protein can convert tryptamine to N-hydroxyl tryptamine in vitro and suggested that this is the primary role of this protein. However, later research has shown that the main role of the enzyme is the monooxygenation of indole-3-pyruvate, forming indole-3-acetate directly. The YUC2 gene has been cloned and expressed in E. coli as a GST-fused protein. Purified GST-YUC2 actively converted IPA to IAA in an NADPH-dependent manner. Furthermore, tryptamine was not a substrate for the purified enzyme [PMID 22025724].

Genes (4): TAA1, vt2, YUC1, YUC2

Identifier: PWYDQC-4
Pathway class: Auxin Biosynthesis
Expected taxonomic range: Viridiplantae
References: PMID 22025724, 22155950, 15749753, 21335375

Summary:
The phytohormone family of auxins regulates many plant biological processes including cell division, elongation, differentiation, root initiation, tropic responses, flowering, fruit ripening, and senescence [PMID 15749753]. Indole-3-acetic acid (IAA) is the most abundant natural plant auxin. This is the main tryptophan-dependent pathway for auxin biosynthesis in Arabidopsis thaliana and most likely other plants as well [PMID 22025724, 22155950]. Prior to the work of [PMID 22025724], each of the 2 reactions in this pathway were believed to participate in separate tryptophan-dependent pathways for auxin synthesis, one involving indole-3-pyruvate (IPA) and one involving a tryptamine intermediate (see indole-3-acetate biosynthesis II for a diagram that integrates the various pathway that have been suggested for IAA biosynthesis). However, it has now been shown that both enzymes participate in a simple pathway that generates indole-3-acetate from L-tryptophan in two steps [PMID 22025724]. Studies of Arabidopsis mutants indicate that indole acetaldehyde, previously considered an intermediate in the conversion of IPA to IAA, is not formed [PMID 22025724]. The pathway has been confirmed in several ways, including expression of the Arabidopsis YUC2 protein in E coli [PMID 22025724]. Mutations in the orthologous maize genes spi1 and vt2 greatly reduce auxin levels and have severe phenotypes, indicating that this pathway is important in maize as well [PMID 18799737, 21335375]. Double spi1/vt2 mutants have the same reduction in auxin levels as the vt2 single mutant, supporting the conclusion that these genes function in the same pathway [PMID 21335375].
